MNXR135224: reaction in the MetaNetX namespace

Reaction: AH2 (MNXM1102421) + aldosterone (MNXM728835) = 18-hydroxycorticosterone (MNXM1519) + A (MNXM35)
Not balanced or not checked.
Compounds:
- AH2 (MNXM1102421; seedM:cpd11610)
- aldosterone (MNXM728835; chebi:27584), C21H28O5, charge 0, SMILES C[C@]12CCC(=O)C=C1CC[C@@H]1[C@@H]2[C@@H](O)C[C@]2(C=O)[C@@H](C(=O)CO)CC[C@@H]12
- 18-hydroxycorticosterone (MNXM1519; chebi:16485), C21H30O5, charge 0, SMILES C[C@]12CCC(=O)C=C1CC[C@@H]1[C@@H]2[C@@H](O)C[C@]2(CO)[C@@H](C(=O)CO)CC[C@@H]12
- A (MNXM35; chebi:13193), H4*, charge 0, SMILES [H][*]([H])([H])[H]

The same reaction in each source database:
- ModelSEED rxn06352: 18-Hydroxycorticosterone + A = 2 H+ + Aldosterone + AH2
